Kinetic measurements of one enzymatic reaction
Bacillus subtilis: Phosphotransferases with an alcohol group as acceptor (EC 2.7.1).
  - forward direction; recombinant; pH 7.1, 30 °C; concentration(ATP) 0.001 M, concentration(Fructosealanine) 0.001 M, concentration(unknown compound) 0.0008 mg/ml, Vmax 6.667e-05 katal g^-1, Km(Fructosealanine) 9e-05 M

Reaction: ATP + Fructosealanine <-> ADP + Fructosealanine 6-phosphate (SABIO-RK)